Model of interaction between an oncolytic virus and the host type I IFN response and cyclin expression
Targeting Palbociclib-Resistant Estrogen Receptor-Positive Breast Cancer Cells via Oncolytic Virotherapy. Nadiia Lypova, et al. Cancers (Basel). 2019 May;11(5):684. PMC6563125, F8

Model of interaction between an oncolytic virus and the host type I IFN response and cyclin expression. Host pattern recognition receptors (PRR) will recognize intracellular viral particles and initiate a type I IFN response. Upon viral recognition, IFN signals through the type I IFNα/β receptor (IFNAR) leading to the activation of Janus kinase 1 and/or tyrosine kinase 2 (JAK1/TYK2) and recruitment of signal transducer and activator of transcription 1 (STAT1) for phosphorylation and dimerization. The phosphorylated STAT1 dimer then binds IRF9 to form the interferon-stimulated gene factor 3 complex (ISGF3) complex, which binds IFN-stimulated response elements located in ISGs, resulting in the activation of antiviral genes. Some of the most well-studied antiviral genes include OAS1 and MxA. OAS1 is dsRNA-dependent synthetase that activates the endoribonuclease RNase L to degrade ssRNA while MxA proteins bind target viral proteins to inhibit viral replication. The expression of these ISGs induces an antiviral state. Viruses have developed mechanisms to antagonize the type I IFN response. The ability of E1A protein to decrease IRF9 levels, thereby inhibiting the type I IFN pathway, is shown. Viral E1A protein promotes cyclin E expression, which in turn, binds to and promotes the activation of CDK2. Activated CDK2 promotes viral replication. Palbociclib increases IRF9 expression and promotes cyclin E/CDK2 activation. Thus, the ability of the oncolytic virus to replicate and cause cytotoxicity will be dependent on the level of activation of type I IFN and cyclin E/CDK2.

Candidate Homo sapiens genes, from OCR of the figure and alias matching: STAT1, IRF9, OAS1, CDK2
